Pathway: glyoxylate cycle
Organism: Rhizobium rhizogenes (strain K84 / ATCC BAA-868) (Agrobacterium radiobacter)

Class: Carbohydrate metabolism

Sub-pathway: (S)-malate from isocitrate
Step 2 of 2: Malate synthase G, gene glcB (Arad_0071), UniProt B9JG75, EC 2.3.3.9
  glyoxylate + acetyl-CoA + H2O = (S)-malate + CoA + H(+) [RHEA:18181]
  Cofactors: Mg(2+)
  Location: Cytoplasm
  Evidence for the pathway: by sequence model
